MNXR204570: reaction in the MetaNetX namespace

Reaction: D-glyceraldehyde (MNXM435) + 1,4-dihydroxy-6-naphthoate (MNXM6586) = cyclic dehypoxanthinylfutalosinate (MNXM7216)
Mass and charge balanced.
Compounds:
- D-glyceraldehyde (MNXM435; chebi:17378), C3H6O3, charge 0, SMILES O=C[C@H](O)CO
- 1,4-dihydroxy-6-naphthoate (MNXM6586; chebi:64254), C11H7O4, charge -1, SMILES O=C([O-])C1=CC2=C(O)C=CC(O)=C2C=C1
- cyclic dehypoxanthinylfutalosinate (MNXM7216; chebi:64270), C14H13O7, charge -1, SMILES O=C([O-])C1=CC=C2C(=C1)C(=O)CC[C@@]21OC(O)[C@H](O)[C@@H]1O

The same reaction in each source database:
- VMH DH6NPHS: Cyclic dehypoxanthine futalosine => D-Glyceraldehyde + 1,4-dihydroxy-6-naphthoate
